Cadmium Chloride (part 11 of 32)
Homo sapiens, Comparative Toxicogenomics Database, MeSH D019256

- FOXO3 protein results in decreased susceptibility to Cadmium Chloride (PMID 23673518)
- Fulvestrant inhibits the reaction [Cadmium Chloride results in increased expression of FOXO3 mRNA] (PMID 30682495)
- KN 93 inhibits the reaction [Cadmium Chloride results in decreased activity of FOXO3 protein] (PMID 23673518)
- KN 93 inhibits the reaction [Cadmium Chloride results in increased phosphorylation of FOXO3 protein] (PMID 23673518)
- MK 2206 inhibits the reaction [[Cadmium Chloride results in increased abundance of Cadmium] which results in increased phosphorylation of FOXO3 protein] (PMID 30804470)
- [picropodophyllin results in decreased activity of IGF1R protein] inhibits the reaction [Cadmium Chloride results in decreased activity of FOXO3 protein] (PMID 23673518)
- [picropodophyllin results in decreased activity of IGF1R protein] inhibits the reaction [Cadmium Chloride results in increased phosphorylation of FOXO3 protein] (PMID 23673518)
- salubrinal inhibits the reaction [Cadmium Chloride results in increased expression of FOXO3 protein] (PMID 33127495)
- SB 203580 inhibits the reaction [Cadmium Chloride results in decreased activity of FOXO3 protein] (PMID 23673518)
- SB 203580 inhibits the reaction [Cadmium Chloride results in increased phosphorylation of FOXO3 protein] (PMID 23673518)
- Wortmannin inhibits the reaction [Cadmium Chloride results in decreased activity of FOXO3 protein] (PMID 23673518)
- Wortmannin inhibits the reaction [Cadmium Chloride results in increased phosphorylation of FOXO3 protein] (PMID 23673518)
- [Cadmium Chloride results in increased abundance of Cadmium] which results in decreased expression of FOXP1 mRNA (PMID 35301059)
- [Cadmium Chloride results in increased abundance of Cadmium] which results in decreased expression of FOXP2 mRNA (PMID 35301059)
- [Cadmium Chloride results in increased abundance of Cadmium] which results in decreased expression of FOXR1 mRNA (PMID 35301059)
- [Cadmium Chloride results in increased abundance of Cadmium] which results in decreased expression of FRMD3 mRNA (PMID 35301059)
- [Cadmium Chloride results in increased abundance of Cadmium] which results in decreased expression of FRS3 mRNA (PMID 35301059)
- [Cadmium Chloride results in increased abundance of Cadmium] which results in increased expression of FRY mRNA (PMID 35301059)
- [Cadmium Chloride results in increased abundance of Cadmium] which results in decreased expression of FRZB mRNA (PMID 35301059)
- [Cadmium Chloride results in increased abundance of Cadmium] which results in increased expression of FSD1L mRNA (PMID 35301059)
- [Cadmium Chloride results in increased abundance of Cadmium] which results in increased expression of FTH1 mRNA (PMID 29741670, 37325564)
- [Cadmium Chloride results in increased abundance of Cadmium] which results in increased expression of FTL mRNA (PMID 31738976)
- [Cadmium Chloride results in increased abundance of Cadmium] which results in increased expression of FTSJ3 mRNA (PMID 35301059)
- [Cadmium Chloride results in increased abundance of Cadmium] which results in increased expression of FUBP1 mRNA (PMID 35301059)
- [Cadmium Chloride results in increased abundance of Cadmium] which results in increased expression of FUT1 mRNA (PMID 31738976)
- [Cadmium Chloride results in increased abundance of Cadmium] which results in decreased expression of FXYD5 mRNA (PMID 35301059)
- [Cadmium Chloride results in increased abundance of Cadmium] which results in increased expression of FXYD5 mRNA (PMID 29741670)
- [Cadmium Chloride results in increased abundance of Cadmium] which results in decreased expression of FYB1 mRNA (PMID 35301059)
- [Cadmium Chloride results in increased abundance of Cadmium] which results in decreased expression of FYB2 mRNA (PMID 35301059)
- [Cadmium Chloride results in increased abundance of Cadmium] which results in increased expression of FYTTD1 mRNA (PMID 35301059)
- [Cadmium Chloride results in increased abundance of Cadmium] which results in increased expression of G2E3 mRNA (PMID 35301059)
- [Cadmium Chloride results in increased abundance of Cadmium] inhibits the reaction [Palmitic Acid results in increased expression of G6PC1 mRNA] (PMID 39296152)
- [Cadmium Chloride results in increased abundance of Cadmium] which results in decreased expression of G6PC3 mRNA (PMID 35301059)
- vanillin inhibits the reaction [Cadmium Chloride results in decreased activity of G6PD protein] (PMID 37336463)
- [Cadmium Chloride results in increased abundance of Cadmium] which results in decreased expression of GAB1 mRNA (PMID 35301059)
- [Cadmium Chloride results in increased abundance of Cadmium] which results in increased expression of GAB3 mRNA (PMID 35301059)
- [Cadmium Chloride results in increased abundance of Cadmium] which results in decreased expression of GABRP mRNA (PMID 35301059)
- [Cadmium Chloride results in increased abundance of Cadmium] which results in decreased expression of GABRQ mRNA (PMID 35301059)
- [Cadmium Chloride results in increased abundance of Cadmium] which results in decreased expression of GABRR2 mRNA (PMID 35301059)
- [Cadmium Chloride results in increased abundance of Cadmium] which results in increased expression of GADD45A mRNA (PMID 31390735)
- [Cadmium Chloride results in increased abundance of Cadmium] which results in increased expression of GADD45B mRNA (PMID 31738976)
- [Cadmium Chloride results in increased abundance of Cadmium] which results in increased expression of GADD45G mRNA (PMID 31738976)
- Cadmium Chloride results in decreased expression of and results in increased methylation of GADD45GIP1 mRNA (PMID 33830842)
- [Cadmium Chloride results in increased abundance of Cadmium] which results in decreased expression of GAL3ST4 mRNA (PMID 35301059)
- [Cadmium Chloride results in increased abundance of Cadmium] which results in increased expression of GALM mRNA (PMID 35301059)
- [Cadmium Chloride results in increased abundance of Cadmium] which results in decreased expression of GALNT12 mRNA (PMID 35301059)
- [Cadmium Chloride results in increased abundance of Cadmium] which results in increased expression of GALNT13 mRNA (PMID 35301059)
- 2-bromopalmitate inhibits the reaction [[Cadmium Chloride results in increased abundance of Cadmium] which results in increased palmitoylation of GALNT2 protein] (PMID 38195004)
- [Cadmium Chloride results in increased abundance of Cadmium] which results in increased palmitoylation of GALNT2 protein (PMID 38195004)
- [Cadmium Chloride results in increased abundance of Cadmium] which results in decreased expression of GALNT6 mRNA (PMID 31738976)
- [Cadmium Chloride results in increased abundance of Cadmium] which results in increased expression of GANAB mRNA (PMID 35301059)
- [Cadmium Chloride results in increased abundance of Cadmium] which results in increased expression of GAPDH protein (PMID 33040242)
- vanillin inhibits the reaction [Cadmium Chloride results in decreased activity of GAPDH protein] (PMID 37336463)
- [Cadmium Chloride results in increased abundance of Cadmium] which results in decreased expression of GARRE1 mRNA (PMID 35301059)
- 2-bromopalmitate inhibits the reaction [[Cadmium Chloride results in increased abundance of Cadmium] which results in increased palmitoylation of GART protein] (PMID 38195004)
- [Cadmium Chloride results in increased abundance of Cadmium] which results in decreased expression of GART protein (PMID 33040242)
- [Cadmium Chloride results in increased abundance of Cadmium] which results in increased palmitoylation of GART protein (PMID 38195004)
- [Cadmium Chloride results in increased abundance of Cadmium] which results in decreased expression of GAS2L3 mRNA (PMID 35301059)
- [Cadmium Chloride results in increased abundance of Cadmium] which results in increased expression of GAS6-AS1 mRNA (PMID 35301059)
- [Cadmium Chloride results in increased abundance of Cadmium] which results in decreased expression of GATA2 mRNA (PMID 35301059)
- [sodium arsenite co-treated with Cadmium Chloride co-treated with chromic oxide co-treated with chromous chloride co-treated with lead acetate] results in decreased expression of GATA6 mRNA (PMID 12634122)
- [Cadmium Chloride results in increased abundance of Cadmium] which results in decreased expression of GATAD2B mRNA (PMID 35301059)
- [Cadmium Chloride results in increased abundance of Cadmium] which results in increased expression of GATD1 mRNA (PMID 35301059)
- [Cadmium Chloride results in increased abundance of Cadmium] which results in increased expression of GATD3 mRNA (PMID 35301059)
- [Cadmium Chloride results in increased abundance of Cadmium] which results in increased expression of GBE1 mRNA (PMID 35301059)
- [Cadmium Chloride results in increased abundance of Cadmium] which results in decreased expression of GBF1 mRNA (PMID 35301059)
- [Cadmium Chloride results in increased abundance of Cadmium] which results in increased expression of GBP1P1 mRNA (PMID 36602393)
- [Cadmium Chloride results in increased abundance of Cadmium] which results in decreased expression of GBP7 mRNA (PMID 35301059)
- [Cadmium Chloride results in increased abundance of Cadmium] which results in increased expression of GCFC2 mRNA (PMID 35301059)
- [Cadmium Chloride results in increased abundance of Cadmium] which results in increased expression of GCGR mRNA (PMID 31738976)
- [Cadmium Chloride results in increased abundance of Cadmium] which results in decreased expression of GCKR mRNA (PMID 35301059)
- Buthionine Sulfoximine inhibits the reaction [GCLC results in decreased susceptibility to Cadmium Chloride] (PMID 18556457)
- [Cadmium Chloride co-treated with Benzo(a)pyrene] results in increased expression of GCLC mRNA (PMID 25170436)
- [Cadmium Chloride results in increased abundance of Cadmium] which results in decreased expression of GCLC protein (PMID 30359721)
- Cadmium Chloride results in increased expression of and results in increased activity of GCLC protein (PMID 26365678)
- GCLC results in decreased susceptibility to Cadmium Chloride (PMID 18556457)
- GCLC results in decreased uptake of Cadmium Chloride (PMID 18556457)
- [GCLC results in increased abundance of Glutathione] which results in decreased susceptibility to Cadmium Chloride (PMID 18556457)
- Thioctic Acid promotes the reaction [Cadmium Chloride results in increased expression of GCLC mRNA] (PMID 26365678)
- [Cadmium Chloride results in increased abundance of Cadmium] which results in increased expression of GCLM mRNA (PMID 35301059)
- GCLM protein promotes the reaction [Cadmium Chloride results in increased expression of PLK4 protein] (PMID 38185225)
- Thioctic Acid promotes the reaction [Cadmium Chloride results in increased expression of GCLM mRNA] (PMID 26365678)
- Thioctic Acid promotes the reaction [Cadmium Chloride results in increased expression of GCLM protein] (PMID 26365678)
- [Cadmium Chloride results in increased abundance of Cadmium] which results in increased expression of GCNT1 mRNA (PMID 35301059)
- [Cadmium Chloride results in increased abundance of Cadmium] which results in increased expression of GCOM1 mRNA (PMID 35301059)
- [Cadmium Chloride results in increased abundance of Cadmium] which results in increased expression of GDF15 mRNA (PMID 31738976)
- [sodium arsenite co-treated with Cadmium Chloride co-treated with chromic oxide co-treated with chromous chloride co-treated with lead acetate] results in decreased expression of GDF15 mRNA (PMID 12634122)
- 2-bromopalmitate inhibits the reaction [[Cadmium Chloride results in increased abundance of Cadmium] which results in increased palmitoylation of GDI2 protein] (PMID 38195004)
- [Cadmium Chloride results in increased abundance of Cadmium] which results in increased palmitoylation of GDI2 protein (PMID 38195004)
- Acetylcysteine inhibits the reaction [Cadmium Chloride results in increased expression of GDNF protein] (PMID 26138014)
- [Cadmium Chloride results in increased abundance of Cadmium] which results in increased expression of GEMIN4 mRNA (PMID 35301059)
- [Cadmium Chloride results in increased abundance of Cadmium] which results in increased expression of GFM2 mRNA (PMID 35301059)
- [Cadmium Chloride results in increased abundance of Cadmium] which results in increased expression of GFPT1 mRNA (PMID 35301059)
- [Cadmium Chloride results in increased abundance of Cadmium] which results in increased expression of GGA1 mRNA (PMID 35301059)
- [Cadmium Chloride results in increased abundance of Cadmium] which results in increased expression of GGCX mRNA (PMID 35301059)
- [Cadmium Chloride results in increased abundance of Cadmium] which results in increased expression of GGPS1 mRNA (PMID 35301059)
- [Cadmium Chloride results in increased abundance of Cadmium] which results in increased expression of GHITM mRNA (PMID 35301059)
- [Cadmium Chloride results in increased abundance of Cadmium] which results in decreased expression of GHRHR mRNA (PMID 35301059)
- [Cadmium Chloride results in increased abundance of Cadmium] which results in increased expression of and results in increased phosphorylation of GJA1 protein (PMID 28176351)
- Flutamide inhibits the reaction [[Cadmium Chloride results in increased abundance of Cadmium] which results in increased expression of GJA1 protein] (PMID 28176351)
- GJA1 promotes the reaction [Cadmium Chloride affects the phosphorylation of MKK4 protein] (PMID 28651161)
- GJA1 promotes the reaction [Cadmium Chloride affects the phosphorylation of RAF1 protein] (PMID 28651161)
- GJA1 promotes the reaction [Cadmium Chloride results in decreased phosphorylation of MDM2 protein] (PMID 28651161)
- GJA1 promotes the reaction [Cadmium Chloride results in increased expression of MAPK14 protein] (PMID 28651161)
- GJA1 promotes the reaction [Cadmium Chloride results in increased phosphorylation of PTEN protein] (PMID 28651161)
- [Cadmium Chloride results in increased abundance of Cadmium] which results in decreased expression of GJA4 mRNA (PMID 35301059)
- [Cadmium Chloride results in increased abundance of Cadmium] which results in increased expression of GJC1 mRNA (PMID 35301059)
- [Cadmium Chloride results in increased abundance of Cadmium] which results in decreased expression of GK2 mRNA (PMID 35301059)
- [Cadmium Chloride results in increased abundance of Cadmium] which results in decreased expression of GKN1 mRNA (PMID 35301059)
- [Cadmium Chloride results in increased abundance of Cadmium] which results in decreased expression of GLCCI1 mRNA (PMID 31738976)
- [Cadmium Chloride results in increased abundance of Cadmium] which results in increased expression of GLI1 mRNA (PMID 34373904)
- [Cadmium Chloride results in increased abundance of Cadmium] which results in increased expression of GLI1 protein (PMID 34373904)
- [sodium arsenite co-treated with Cadmium Chloride co-treated with chromic oxide co-treated with chromous chloride co-treated with lead acetate] results in decreased expression of GLI1 mRNA (PMID 12634122)
- [Cadmium Chloride results in increased abundance of Cadmium] which results in decreased expression of GLI3 mRNA (PMID 35301059)
- [Cadmium Chloride results in increased abundance of Cadmium] which results in decreased expression of GLIS2 mRNA (PMID 35301059)
- [Cadmium Chloride results in increased abundance of Cadmium] which results in decreased expression of GLMP mRNA (PMID 35301059)
- vanillin inhibits the reaction [Cadmium Chloride results in decreased activity of GLO1 protein] (PMID 37336463)
- [Cadmium Chloride results in increased abundance of Cadmium] which results in decreased expression of GLP1R mRNA (PMID 35301059)
- [Cadmium Chloride results in increased abundance of Cadmium] which results in increased expression of GLRB mRNA (PMID 35301059)
- [Cadmium Chloride affects the activity of GLRX protein] inhibits the reaction [cinnamaldehyde results in increased glutathionylation of RELA protein] (PMID 20351055)
- [Cadmium Chloride results in increased abundance of Cadmium] which results in increased expression of GLRX3 protein (PMID 33040242)
- [Cadmium Chloride results in increased abundance of Cadmium] which results in increased expression of GLS mRNA (PMID 35301059)
- [Cadmium Chloride results in increased abundance of Cadmium] which results in increased expression of GLT8D2 mRNA (PMID 35301059)
- [Cadmium Chloride results in increased abundance of Cadmium] which results in increased expression of GLUD1 mRNA (PMID 35301059)
- [Cadmium Chloride results in increased abundance of Cadmium] which results in increased expression of GMFB mRNA (PMID 35301059)
- [Cadmium Chloride results in increased abundance of Cadmium] which results in increased expression of GMPPB mRNA (PMID 35301059)
- [Cadmium Chloride results in increased abundance of Cadmium] which results in decreased expression of GMPR mRNA (PMID 35301059)
- 2-bromopalmitate inhibits the reaction [[Cadmium Chloride results in increased abundance of Cadmium] which results in increased palmitoylation of GNA11 protein] (PMID 38195004)
- [Cadmium Chloride results in increased abundance of Cadmium] which results in increased palmitoylation of GNA11 protein (PMID 38195004)
- 2-bromopalmitate inhibits the reaction [[Cadmium Chloride results in increased abundance of Cadmium] which results in increased palmitoylation of GNAQ protein] (PMID 38195004)
- [Cadmium Chloride results in increased abundance of Cadmium] which results in increased palmitoylation of GNAQ protein (PMID 38195004)
- [Cadmium Chloride results in increased abundance of Cadmium] which results in increased expression of GNAT1 mRNA (PMID 35301059)
- [Cadmium Chloride results in increased abundance of Cadmium] which results in increased expression of GNB5 mRNA (PMID 35301059)
- [Cadmium Chloride results in increased abundance of Cadmium] which results in decreased expression of GNG2 mRNA (PMID 35301059)
- [Cadmium Chloride results in increased abundance of Cadmium] which results in decreased expression of GNG7 mRNA (PMID 35301059)
- [Cadmium Chloride results in increased abundance of Cadmium] which results in increased expression of GNPAT mRNA (PMID 35301059)
- [Cadmium Chloride results in increased abundance of Cadmium] which results in increased expression of GNPDA1 mRNA (PMID 35301059)
- [Cadmium Chloride results in increased abundance of Cadmium] which results in increased expression of GNPTAB mRNA (PMID 35301059)
- [Cadmium Chloride results in increased abundance of Cadmium] which results in increased expression of GNRH2 mRNA (PMID 31738976)
- [Cadmium Chloride results in increased abundance of Cadmium] which results in decreased expression of GOLGA6L22 mRNA (PMID 35301059)
- [Cadmium Chloride results in increased abundance of Cadmium] which results in decreased expression of GON4L mRNA (PMID 35301059)
- [Cadmium Chloride results in increased abundance of Cadmium] which results in increased expression of GOPC mRNA (PMID 35301059)
- [Cadmium Chloride results in increased abundance of Cadmium] which results in decreased expression of GORASP2 mRNA (PMID 35301059)
- [Cadmium Chloride results in increased abundance of Cadmium] which results in decreased expression of GOSR1 mRNA (PMID 35301059)
- [Cadmium Chloride results in increased abundance of Cadmium] which results in increased expression of GOT1L1 mRNA (PMID 35301059)
- [Cadmium Chloride results in increased abundance of Cadmium] which results in increased expression of GP1BB mRNA (PMID 35301059)
- [Cadmium Chloride results in increased abundance of Cadmium] which results in decreased expression of GP5 mRNA (PMID 35301059)
- 2-bromopalmitate inhibits the reaction [[Cadmium Chloride results in increased abundance of Cadmium] which results in increased palmitoylation of GPC1 protein] (PMID 38195004)
- [Cadmium Chloride results in increased abundance of Cadmium] which results in increased palmitoylation of GPC1 protein (PMID 38195004)
- [Cadmium Chloride results in increased abundance of Cadmium] which results in decreased expression of GPC2 mRNA (PMID 35301059)
- [Cadmium Chloride results in increased abundance of Cadmium] which results in decreased expression of GPC3 mRNA (PMID 35301059)
- [Cadmium Chloride results in increased abundance of Cadmium] which results in decreased expression of GPC6 mRNA (PMID 35301059)
- [Cadmium Chloride results in increased abundance of Cadmium] which results in increased expression of GPCPD1 mRNA (PMID 35301059)
- [Cadmium Chloride results in increased abundance of Cadmium] which results in increased expression of GPD1 mRNA (PMID 35301059)
- [Cadmium Chloride results in increased abundance of Cadmium] which results in increased expression of GPER1 mRNA (PMID 31468104)
- [Cadmium Chloride results in increased abundance of Cadmium] which results in increased expression of GPER1 protein (PMID 31468104)
- GPER1 protein affects the reaction [[Cadmium Chloride results in increased abundance of Cadmium] which results in increased activity of MMP2 protein] (PMID 31468104)
- GPER1 protein affects the reaction [[Cadmium Chloride results in increased abundance of Cadmium] which results in increased activity of MMP9 protein] (PMID 31468104)
- GPER1 protein affects the reaction [[Cadmium Chloride results in increased abundance of Cadmium] which results in increased phosphorylation of MAPK1 protein] (PMID 31468104)
- GPER1 protein affects the reaction [[Cadmium Chloride results in increased abundance of Cadmium] which results in increased phosphorylation of MAPK3 protein] (PMID 31468104)
- GPER1 protein affects the reaction [[Cadmium Chloride results in increased abundance of Cadmium] which results in increased phosphorylation of SRC protein] (PMID 31468104)
- 2-bromopalmitate inhibits the reaction [[Cadmium Chloride results in increased abundance of Cadmium] which results in increased palmitoylation of GPI protein] (PMID 38195004)
- [Cadmium Chloride results in increased abundance of Cadmium] which results in increased palmitoylation of GPI protein (PMID 38195004)
- [Cadmium Chloride results in increased abundance of Cadmium] which results in increased expression of GPR155 mRNA (PMID 35301059)
- [Cadmium Chloride results in increased abundance of Cadmium] which results in decreased expression of GPR158 mRNA (PMID 35301059)
- [Cadmium Chloride results in increased abundance of Cadmium] which results in decreased expression of GPR183 mRNA (PMID 35301059)
- [Cadmium Chloride results in increased abundance of Cadmium] which results in decreased expression of GPR32 mRNA (PMID 35301059)
- [Cadmium Chloride results in increased abundance of Cadmium] which results in decreased expression of GPR65 mRNA (PMID 35301059)
- [Cadmium Chloride results in increased abundance of Cadmium] which results in decreased expression of GPRASP3 mRNA (PMID 35301059)
- 2-bromopalmitate inhibits the reaction [[Cadmium Chloride results in increased abundance of Cadmium] which results in increased palmitoylation of GPRC5A protein] (PMID 38195004)
- [Cadmium Chloride results in increased abundance of Cadmium] which results in increased palmitoylation of GPRC5A protein (PMID 38195004)
- Cadmium Chloride results in increased expression of and results in increased methylation of GPRIN1 mRNA (PMID 33830842)
- [Cadmium Chloride results in increased abundance of Cadmium] which results in increased expression of GPT mRNA (PMID 35301059)
- [Cadmium Chloride results in increased abundance of Cadmium] which results in increased expression of GPT2 mRNA (PMID 35301059)
- 2-bromopalmitate inhibits the reaction [[Cadmium Chloride results in increased abundance of Cadmium] which results in increased palmitoylation of GPX4 protein] (PMID 38195004)
- [Cadmium Chloride results in increased abundance of Cadmium] promotes the reaction [Palmitic Acid results in decreased expression of GPX4 mRNA] (PMID 39296152)
- [Cadmium Chloride results in increased abundance of Cadmium] which results in increased palmitoylation of GPX4 protein (PMID 38195004)
- 2-bromopalmitate inhibits the reaction [[Cadmium Chloride results in increased abundance of Cadmium] which results in increased palmitoylation of GRAMD2B protein] (PMID 38195004)
- [Cadmium Chloride results in increased abundance of Cadmium] which results in increased palmitoylation of GRAMD2B protein (PMID 38195004)
- [Cadmium Chloride results in increased abundance of Cadmium] which results in decreased expression of GREM2 mRNA (PMID 31738976)
- [Cadmium Chloride results in increased abundance of Cadmium] which results in increased expression of GRIK1-AS2 mRNA (PMID 35301059)
- 2-bromopalmitate inhibits the reaction [[Cadmium Chloride results in increased abundance of Cadmium] which results in increased palmitoylation of GRIN3A protein] (PMID 38195004)
- [Cadmium Chloride results in increased abundance of Cadmium] which results in increased palmitoylation of GRIN3A protein (PMID 38195004)
- [Cadmium Chloride results in increased abundance of Cadmium] which results in decreased expression of GRIP1 mRNA (PMID 35301059)
- [Cadmium Chloride results in increased abundance of Cadmium] which results in decreased expression of GRP mRNA (PMID 35301059)
- [Cadmium Chloride results in increased abundance of Cadmium] which results in increased expression of GRPEL1 mRNA (PMID 35301059)
- [Cadmium Chloride results in increased abundance of Cadmium] which results in increased expression of GRWD1 protein (PMID 33040242)
- [Cadmium Chloride results in increased abundance of Cadmium] which results in increased expression of GSDMB mRNA (PMID 35301059)
- SIRT1 protein inhibits the reaction [Cadmium Chloride results in increased expression of GSDMD mRNA] (PMID 30796460)
- STF 083010 inhibits the reaction [Cadmium Chloride results in increased expression of GSDMD mRNA] (PMID 30796460)
- XBP1 protein affects the reaction [Cadmium Chloride results in increased expression of GSDMD mRNA] (PMID 30796460)
- [Cadmium Chloride results in increased abundance of Cadmium] which results in increased expression of GSDME mRNA (PMID 35301059)
- [Cadmium Chloride results in increased abundance of Cadmium] which results in decreased expression of GSK3A mRNA (PMID 35301059)
- [Cadmium Chloride results in increased abundance of Cadmium] inhibits the reaction [Palmitic Acid results in decreased phosphorylation of GSK3B protein] (PMID 39296152)
- [Cadmium Chloride results in increased abundance of Cadmium] which results in decreased phosphorylation of GSK3B protein (PMID 30478740)
- Cadmium Chloride results in increased phosphorylation of and results in decreased activity of GSK3B protein (PMID 28527916)
- 2-bromopalmitate inhibits the reaction [[Cadmium Chloride results in increased abundance of Cadmium] which results in increased palmitoylation of GSN protein] (PMID 38195004)
- [Cadmium Chloride results in increased abundance of Cadmium] which results in increased expression of GSN protein (PMID 33040242)
- [Cadmium Chloride results in increased abundance of Cadmium] which results in increased palmitoylation of GSN protein (PMID 38195004)
- vanillin inhibits the reaction [Cadmium Chloride results in decreased activity of GSR protein] (PMID 37336463)
- [Cadmium Chloride results in increased abundance of Cadmium] which results in decreased expression of GSTA1 mRNA (PMID 35301059)
- [Cadmium Chloride results in increased abundance of Cadmium] which results in decreased expression of GSTM1 protein (PMID 30359721)
- [Cadmium Chloride results in increased abundance of Cadmium] which results in decreased expression of GSTM2 mRNA (PMID 35301059)
- [Cadmium Chloride results in increased abundance of Cadmium] which results in decreased expression of GSTM4 mRNA (PMID 35301059)
- 2-bromopalmitate inhibits the reaction [[Cadmium Chloride results in increased abundance of Cadmium] which results in increased palmitoylation of GSTO1 protein] (PMID 38195004)
- [Cadmium Chloride results in increased abundance of Cadmium] which results in increased expression of GSTO1 mRNA (PMID 35301059)
- [Cadmium Chloride results in increased abundance of Cadmium] which results in increased expression of GSTO1 protein (PMID 33040242)
- [Cadmium Chloride results in increased abundance of Cadmium] which results in increased palmitoylation of GSTO1 protein (PMID 38195004)
- [Cadmium Chloride results in increased abundance of Cadmium] which results in increased expression of GSTP1 protein (PMID 33040242)
- [Cadmium Chloride results in increased abundance of Cadmium] which results in increased expression of GTF2H2 mRNA (PMID 31390735)
- [Cadmium Chloride results in increased abundance of Cadmium] which results in increased expression of GTPBP1 mRNA (PMID 35301059)
- [Cadmium Chloride results in increased abundance of Cadmium] which results in decreased expression of GTPBP3 mRNA (PMID 35301059)
- [Cadmium Chloride results in increased abundance of Cadmium] which results in increased expression of GUCY1A2 mRNA (PMID 35301059)
- [Cadmium Chloride results in increased abundance of Cadmium] which results in decreased expression of GUCY2C mRNA (PMID 35301059)
- [Cadmium Chloride results in increased abundance of Cadmium] which results in increased expression of GUK1 mRNA (PMID 35301059)
- [Cadmium Chloride results in increased abundance of Cadmium] which results in decreased expression of H1-0 mRNA (PMID 35301059)
